Sox17: innate immunity interactions
Curated in InnateDB. Organism: Mus musculus.

- Sox17 interacts with Ercc8 (physical association). pull down, PMID 20211142